Pathway: CDP-diacylglycerol biosynthesis
Organism: Pongo abelii (Sumatran orangutan) (Pongo pygmaeus abelii)

Class: Phospholipid metabolism

Sub-pathway: CDP-diacylglycerol from sn-glycerol 3-phosphate
Step 1 of 3: Glycerol-3-phosphate acyltransferase 4, gene GPAT4, UniProt Q5R6J7, EC 2.3.1.15
  sn-glycerol 3-phosphate + an acyl-CoA => a 1-acyl-sn-glycero-3-phosphate + CoA [RHEA:15325]
  dodecanoyl-CoA + sn-glycerol 3-phosphate => 1-dodecanoyl-sn-glycerol 3-phosphate + CoA [RHEA:35727]
  sn-glycerol 3-phosphate + hexadecanoyl-CoA => 1-hexadecanoyl-sn-glycero-3-phosphate + CoA [RHEA:35723]
  sn-glycerol 3-phosphate + octadecanoyl-CoA => 1-octadecanoyl-sn-glycero-3-phosphate + CoA [RHEA:37195]
  sn-glycerol 3-phosphate + (9Z)-octadecenoyl-CoA => 1-(9Z-octadecenoyl)-sn-glycero-3-phosphate + CoA [RHEA:37199]
  (9Z,12Z)-octadecadienoyl-CoA + sn-glycerol 3-phosphate => 1-(9Z,12Z)-octadecadienoyl-sn-glycero-3-phosphate + CoA [RHEA:37203]
  Location: Endoplasmic reticulum membrane; Multi-pass membrane protein
  Function: Converts glycerol-3-phosphate to 1-acyl-sn-glycerol-3-phosphate (lysophosphatidic acid or LPA) by incorporating an acyl moiety at the sn-1 position of the glycerol backbone. Active against both saturated and unsaturated long-chain fatty acyl-CoAs. Protects cells against lipotoxicity.
Step 2 of 3: 1-acyl-sn-glycerol-3-phosphate acyltransferase gamma, gene AGPAT3, UniProt Q5RA57, EC 2.3.1.51
  a 1-acyl-sn-glycero-3-phosphate + an acyl-CoA => a 1,2-diacyl-sn-glycero-3-phosphate + CoA [RHEA:19709]
  pentadecanoyl-CoA + 1-(9Z-octadecenoyl)-sn-glycero-3-phosphate => 1-(9Z)-octadecenoyl-2-pentadecanoyl-sn-glycero-3-phosphate + CoA [RHEA:37175]
  heptadecanoyl-CoA + 1-(9Z-octadecenoyl)-sn-glycero-3-phosphate => 1-(9Z)-octadecenoyl-2-heptadecanoyl-sn-glycero-3-phosphate + CoA [RHEA:37155]
  1-(9Z-octadecenoyl)-sn-glycero-3-phosphate + octadecanoyl-CoA => 1-(9Z-octadecenoyl)-2-octadecanoyl-sn-glycero-3-phosphate + CoA [RHEA:37147]
  nonadecanoyl-CoA + 1-(9Z-octadecenoyl)-sn-glycero-3-phosphate => 1-(9Z)-octadecenoyl-2-nonadecanoyl-sn-glycero-3-phosphate + CoA [RHEA:37595]
  1-(9Z-octadecenoyl)-sn-glycero-3-phosphate + (5Z,8Z,11Z,14Z)-eicosatetraenoyl-CoA => 1-(9Z)-octadecenoyl-2-(5Z,8Z,11Z,14Z)-eicosatetraenoyl-sn-glycero-3-phosphate + CoA [RHEA:37443]
  1-(9Z-octadecenoyl)-sn-glycero-3-phosphate + (9Z)-octadecenoyl-CoA => 1,2-di-(9Z-octadecenoyl)-sn-glycero-3-phosphate + CoA [RHEA:37131]
  1-(9Z-octadecenoyl)-sn-glycero-3-phosphate + (9Z,12Z)-octadecadienoyl-CoA => 1-(9Z)-octadecenoyl-2-(9Z,12Z)-octadecadienoyl-sn-glycero-3-phosphate + CoA [RHEA:37159]
  1-(9Z-octadecenoyl)-sn-glycero-3-phosphocholine + (5Z,8Z,11Z,14Z)-eicosatetraenoyl-CoA => 1-(9Z)-octadecenoyl-2-(5Z,8Z,11Z,14Z)-icosatetraenoyl-sn-glycero-3-phosphocholine + CoA [RHEA:37395]
  1-(9Z-octadecenoyl)-sn-glycero-3-phospho-(1D-myo-inositol) + (5Z,8Z,11Z,14Z)-eicosatetraenoyl-CoA => 1-(9Z-octadecenoyl)-2-(5Z,8Z,11Z,14Z-eicosatetraenoyl)-sn-glycero-3-phospho-1D-myo-inositol + CoA [RHEA:42216]
  1-(9Z-octadecenoyl)-sn-glycero-3-phospho-L-serine + (5Z,8Z,11Z,14Z)-eicosatetraenoyl-CoA => 1-(9Z-octadecenoyl)-2-(5Z,8Z,11Z,14Z-eicosatetraenoyl)-sn-glycero-3-phospho-L-serine + CoA [RHEA:37379]
  1-hexadecanoyl-sn-glycero-3-phosphate + (9Z)-octadecenoyl-CoA => 1-hexadecanoyl-2-(9Z-octadecenoyl)-sn-glycero-3-phosphate + CoA [RHEA:33187]
  1-hexadecanoyl-sn-glycero-3-phosphate + (5Z,8Z,11Z,14Z)-eicosatetraenoyl-CoA => 1-hexadecanoyl-2-(5Z,8Z,11Z,14Z-eicosatetraenoyl)-sn-glycero-3-phosphate + CoA [RHEA:35915]
  1-heptadecanoyl-sn-glycero-3-phosphate + (5Z,8Z,11Z,14Z)-eicosatetraenoyl-CoA => 1-heptadecanoyl-2-(5Z,8Z,11Z,14Z)-eicosatetraenoyl-sn-glycero-3-phosphate + CoA [RHEA:42220]
  1-octadecanoyl-sn-glycero-3-phosphate + (9Z)-octadecenoyl-CoA => 1-octadecanoyl-2-(9Z-octadecenoyl)-sn-glycero-3-phosphate + CoA [RHEA:37163]
  1-octadecanoyl-sn-glycero-3-phosphate + (5Z,8Z,11Z,14Z)-eicosatetraenoyl-CoA => 1-octadecanoyl-2-(5Z,8Z,11Z,14Z-eicosatetraenoyl)-sn-glycero-3-phosphate + CoA [RHEA:42588]
  1-(9Z-octadecenoyl)-sn-glycero-3-phosphate + hexadecanoyl-CoA => 1-hexadecanoyl-2-(9Z-octadecenoyl)-sn-glycero-3-phosphate + CoA [RHEA:42592]
  1-O-(9Z-octadecenyl)-sn-glycero-3-phosphate + (5Z,8Z,11Z,14Z)-eicosatetraenoyl-CoA => 1-O-(9Z-octadecenyl)-2-(5Z,8Z,11Z,14Z-eicosatetraenoyl)-sn-glycero-3-phosphate + CoA [RHEA:45404]
  a 1-acyl-sn-glycero-3-phospho-(1D-myo-inositol) + (5Z,8Z,11Z,14Z)-eicosatetraenoyl-CoA => a 1-acyl-2-(5Z,8Z,11Z,14Z-eicosatetraenoyl)-sn-glycero-3-phospho-(1D-myo-inositol) + CoA [RHEA:37015]
  Location: Endoplasmic reticulum membrane; Multi-pass membrane protein. Nucleus envelope
Step 2 of 3: 1-acyl-sn-glycerol-3-phosphate acyltransferase delta, gene AGPAT4, UniProt Q5R757, EC 2.3.1.51
  a 1-acyl-sn-glycero-3-phosphate + an acyl-CoA => a 1,2-diacyl-sn-glycero-3-phosphate + CoA [RHEA:19709]
  (4Z,7Z,10Z,13Z,16Z,19Z)-docosahexaenoyl-CoA + 1-hexadecanoyl-sn-glycero-3-phosphate => 1-hexadecanoyl-2-(4Z,7Z,10Z,13Z,16Z,19Z-docosahexaenoyl)-sn-glycero-3-phosphate + CoA [RHEA:55300]
  1-octadecanoyl-sn-glycero-3-phosphate + (9Z,12Z)-octadecadienoyl-CoA => 1-octadecanoyl-2-(9Z,12Z-octadecadienoyl)-sn-glycero-3-phosphate + CoA [RHEA:55304]
  1-octadecanoyl-sn-glycero-3-phosphate + (4Z,7Z,10Z,13Z,16Z,19Z)-docosahexaenoyl-CoA => 1-octadecanoyl-2-(4Z,7Z,10Z,13Z,16Z,19Z-docosahexaenoyl)-sn-glycero-3-phosphate + CoA [RHEA:55308]
  (4Z,7Z,10Z,13Z,16Z,19Z)-docosahexaenoyl-CoA + 1-(9Z-octadecenoyl)-sn-glycero-3-phosphate => 1-(9Z-octadecenoyl)-2-(4Z,7Z,10Z,13Z,16Z,19Z-docosahexaenoyl)-sn-glycero-3-phosphate + CoA [RHEA:55312]
  Location: Endoplasmic reticulum membrane; Multi-pass membrane protein
  Function: Converts 1-acyl-sn-glycerol-3-phosphate (lysophosphatidic acid or LPA) into 1,2-diacyl-sn-glycerol-3-phosphate (phosphatidic acid or PA) by incorporating an acyl moiety at the sn-2 position of the glycerol backbone (By similarity). Exhibits high acyl-CoA specificity for polyunsaturated fatty acyl-CoA, especially docosahexaenoyl-CoA (22:6-CoA, DHA-CoA) (By similarity).
